MNXR169493: 5a,11a-dehydrotetracycline reductase

Reaction: oxidized coenzyme F420-(gamma-L-Glu)(n) + tetracycline = reduced coenzyme F420-(gamma-L-Glu)(n) + 5a,11a-dehydrotetracycline
Not balanced or not checked.
EC numbers: 1.3.98.4 (5a,11a-dehydrotetracycline reductase)

The same reaction in each source database:
- Rhea 50384: tetracycline + oxidized coenzyme F420-(gamma-L-Glu)(n) + H(+) = 5a,11a-dehydrotetracycline + reduced coenzyme F420-(gamma-L-Glu)(n)
